Relations of Homo sapiens HSF1 in Comparative Toxicogenomics Database, through Pathway Commons
Gene-to-gene relations here were derived automatically, often by joining two papers through a shared chemical. They need not mean that one gene acts on the other.

HSF1 changes the state of CASP3 [PMID 22496356]; PARP1 [PMID 22496356]; PTK2 [PMID 22496356].
HSF1 controls expression of ATG7 [PMID 30309986]; CDH2 [PMID 30309986]; HMOX1 [PMID 15618017]; HSPA1A [PMID 20090934, 22496356]; HSPA4 [PMID 30186748]; RGS2; UBC [PMID 30186748]; ZFAND2A [PMID 24619424].
HSF1 has its expression controlled by HSPA1A [PMID 20090934]; NFE2L2 [PMID 30309986]; PRKCD [PMID 11424089]; SMARCA4 [PMID 30309986].
HSF1 has its state changed by ABCB1 [PMID 17244614, 32946573]; ABCG2 [PMID 16460681, 17244614, 37660740]; ALAD [PMID 17244614, 25728017]; CA1 [PMID 16460681, 17244614, 23720494]; EGF [PMID 1502195, 16460681, 17244614]; ESR1 [PMID 16460681, 17244614, 31614463, 31689473]; GCLC [PMID 11341981, 16460681, 17244614, 18556457, 19515364]; GCLM [PMID 17244614, 18560528, 21925580]; GSS [PMID 17244614, 21967774]; GSTA1 [PMID 17244614, 19515364]; GSTM1 [PMID 17244614, 19515364, 25728017]; GSTP1 [PMID 17244614, 18560528, 19515364, 21967774]; GSTT1 [PMID 17244614, 19515364, 21967774]; HSPA1A [PMID 11095969, 11747420, 19229036, 19914676, 22496356, 23349863]; HSPA1B [PMID 11095969, 11747420, 16460681, 16513158, 17244614, 19229036 and 2 more]; IFNA1 [PMID 16005709, 16460681, 17244614]; IFNA13 [PMID 16005709, 16460681, 17244614]; IFNG [PMID 16460681, 17244614, 19306086]; IL1A [PMID 1502195, 9278552, 16460681, 17244614]; IL1B [PMID 1502195, 16460681, 17244614]; IL6 [PMID 16460681, 16513158, 17244614, 20471814, 21333594]; LEP [PMID 10965932, 16460681, 17244614]; MAP2K4 [PMID 15978632]; MCOLN1 [PMID 16460681, 17244614, 20864526]; MIR182 [PMID 16460681, 17244614, 22045813].
HSF1 has its state changed by MIR183 [PMID 16460681, 17244614, 22045813]; MIR96 [PMID 16460681, 17244614, 22045813]; MT1A [PMID 16460681, 17244614, 19515364, 22233731, 22995156]; MT1M [PMID 17244614, 22233731]; MT2A [PMID 16460681, 17244614, 20303360, 21328412, 22233731]; MT4 [PMID 17244614, 19515364]; NBDY [PMID 16460681, 17244614, 23720494]; NGB [PMID 16460681, 17244614, 19154338]; PPCDC [PMID 16460681, 17244614, 23720494]; PSEN1 [PMID 16460681, 17244614, 21239495]; SELENOP [PMID 17244614, 21967774]; SLC11A2 [PMID 12388109, 16460681, 17244614, 19306086, 22562489, 25772431 and 1 more]; SLC22A8 [PMID 17244614, 32946573]; SLC30A1 [PMID 16460681, 17244614, 18615482]; SLC30A2 [PMID 16460681, 17065149, 17126599, 17244614, 17349999, 19494234 and 1 more]; SLC30A3 [PMID 16460681, 17244614, 17349999]; SLC30A5 [PMID 16460681, 17234632, 17244614]; SLC30A8 [PMID 16460681, 16984975, 17244614]; SLC39A1 [PMID 11301334, 12888280, 14525987, 15322118, 16460681, 17126599 and 2 more]; SLC39A14 [PMID 16460681, 17244614, 28904291]; SLC39A4 [PMID 12801924, 14709598, 15322118, 16460681, 17126599, 17202136 and 1 more]; SLC39A6 [PMID 12839489, 16460681, 17126599, 17244614, 18272141]; SLC39A8 [PMID 11341981, 16460681, 17244614, 18390834, 18556457, 22345571 and 2 more]; SLC3A2 [PMID 17244614, 28786956]; SLC47A1 [PMID 16460681, 17244614, 27871888].
HSF1 has its state changed by SLC47A2 [PMID 16460681, 17244614, 27871888]; SP1 [PMID 11341981, 18556457]; TNF [PMID 7532385, 16460681, 16513158, 17244614, 19306086, 22345571]; TRPM7 [PMID 16460681, 17244614, 30770447, 32080757]; TRPV5 [PMID 16460681, 17244614, 23968883]; TRPV6 [PMID 16460681, 17244614, 21146870, 23968883]; VDR [PMID 17244614, 25728017].
HSF1 is affected by (20S)-ginsenoside Rg3 [PMID 26427350]; (R,S)-Scoulerine [PMID 34170685]; 1-naphthyl isothiocyanate [PMID 34170685]; 15-deoxy-delta(12,14)-prostaglandin J2 [PMID 34170685]; 17beta-estradiol [PMID 31614463]; 17beta-hydroxy-17-methylestra-4,9,11-trien-3-one [PMID 34170685]; 2,3,7,8-tetrachlorodibenzodioxine [PMID 16039398, 21215274, 34170685]; 2-tert-butylhydroquinone [PMID 30309986]; 4-hydroxyphenyl retinamide [PMID 34170685]; 5-azacytidine [PMID 34170685]; 6-propyl-2-thiouracil [PMID 34170685]; Arsenic Trioxide [PMID 15978632, 22496356, 34170685]; Aurin [PMID 25477506]; Bardoxolone methyl [PMID 34170685]; Calcimycin [PMID 8663271]; Delta(9)-tetrahydrocannabinol [PMID 16039398]; FR900359 [PMID 37730182]; Galactose [PMID 34170685]; Glucose [PMID 34170685]; Gold [PMID 28433809]; L-serine [PMID 34170685]; LY294002 [PMID 11424089, 21295016]; Mercury [PMID 9551088, 17244614]; N(alpha)-methyl-L-tryptophan [PMID 31054353]; N-acetyl-L-cysteine [PMID 10403520, 17922515, 30309986].
HSF1 is affected by N-benzyloxycarbonyl-L-leucyl-L-leucyl-L-leucinal [PMID 11893605]; PHOSPHOCHOLINE [PMID 34170685]; PLX-4720 [PMID 34170685]; Phenoxybenzamine [PMID 34170685]; Piplartine [PMID 34170685]; Resveratrol [PMID 18429957, 20090934, 24412756, 34170685]; Securinine [PMID 34170685]; Shikonin [PMID 34170685]; Silver [PMID 16460681, 17244614]; Siomycin A [PMID 34170685]; Sodium salicylate [PMID 10328874]; U0126 [PMID 31614463]; Zinc deficiency [PMID 16460681, 17244614, 18356318]; acetaldehyde [PMID 35504338]; acetate ester [PMID 34170685]; acetylsalicylic acid [PMID 10328874]; acrolein [PMID 32699268, 32845096, 34170685]; acrylamide [PMID 16129430]; actinomycin D [PMID 30309986]; afimoxifene [PMID 31614463]; aflatoxin B1 [PMID 30157460]; albendazole [PMID 34170685]; all-trans-retinoic acid [PMID 30309986, 33167477]; allyl alcohol [PMID 34170685]; alpha-pinene [PMID 32699268].
HSF1 is affected by alvespimycin [PMID 34170685]; anthra[1,9-cd]pyrazol-6(2H)-one [PMID 15978632]; apratoxin A [PMID 34170685]; azathioprine [PMID 34170685]; benzo[a]pyrene [PMID 20624995, 30157460, 34170685]; bisphenol A [PMID 30903817, 31614463]; bortezomib [PMID 17895889, 23874968, 31540997]; cadmium atom [PMID 9551088, 16282982, 16460681, 17244614]; cadmium dichloride [PMID 10403520, 11341981, 12160620, 19426795, 24412756, 30213552]; cadmium sulfate [PMID 16460681, 17244614]; caffeine [PMID 35688186]; carbamazepine [PMID 34170685]; carbonyl cyanide p-trifluoromethoxyphenylhydrazone [PMID 16039398]; ceftazidime pentahydrate [PMID 34170685]; celastrol [PMID 34170685]; chelidonine [PMID 34170685]; chlorphenamine [PMID 34170685]; cisplatin [PMID 34170685]; clotrimazole [PMID 34170685]; cobalt dichloride [PMID 19376846]; coumarin [PMID 35688186]; curcumin [PMID 11322385]; cycloheximide [PMID 34170685]; cyclosporin A [PMID 20106945, 25562108]; cylindrospermopsin [PMID 24921660].
HSF1 is affected by cypermethrin [PMID 36063984]; cyproheptadine [PMID 34170685]; dactolisib [PMID 34170685]; dexamethasone [PMID 34170685]; diazinon [PMID 34170685]; diclofenac [PMID 34170685]; dicrotophos [PMID 28302478]; diethylstilbestrol [PMID 34170685]; diltiazem [PMID 34170685]; dioxygen [PMID 11424089]; disodium selenite [PMID 18175754]; doxorubicin [PMID 29803840]; ebselen [PMID 34170685]; elesclomol [PMID 34170685]; epoxomicin [PMID 34170685]; etacrynic acid [PMID 34170685]; ethyl methanesulfonate [PMID 34170685]; fenbendazole [PMID 34170685]; formaldehyde [PMID 34170685, 35504338]; fotemustine [PMID 34170685]; fulvestrant [PMID 31614463]; furosemide [PMID 34170685]; geldanamycin [PMID 10632574, 25645596]; geneticin [PMID 34170685]; hemin [PMID 34170685].
HSF1 is affected by hydrogen peroxide [PMID 19401454, 30309986, 34170685]; ibuprofen [PMID 10328874]; imatinib methanesulfonate [PMID 21935477]; imipramine [PMID 34170685]; indole-3-methanol [PMID 34170685]; indometacin [PMID 10701834, 12065054, 14706622]; lactacystin [PMID 11893605]; linalool [PMID 19922762]; menadione [PMID 34170685]; mercury dichloride [PMID 17244614]; mesalamine [PMID 34170685]; methyl methanesulfonate [PMID 34170685]; mometasone furoate [PMID 34170685]; monohexyl phthalate [PMID 34170685]; nickel sulfate [PMID 18651567]; nifedipine [PMID 34170685]; nimesulide [PMID 34170685]; nitrofurantoin [PMID 34170685]; oxaprozin [PMID 34170685]; oxyphenbutazone [PMID 34170685]; ozone [PMID 32699268, 32845096]; papaverine [PMID 34170685]; paracetamol [PMID 22230336, 33387578]; parthenolide [PMID 34170685]; pevonedistat [PMID 34170685].
HSF1 is affected by phenprocoumon [PMID 34170685]; piperidones [PMID 34170685]; poly(ethylene imine) [PMID 28433809]; promegestone [PMID 34170685]; promethazine [PMID 34170685]; pyridine [PMID 34170685]; quercetin [PMID 11424089, 21295016, 27041924]; rivastigmine [PMID 19218096]; rotenone [PMID 29955902]; senecionine [PMID 34170685]; silver molecular entity [PMID 34170685]; silver(1+) nitrate [PMID 16460681, 17244614, 34170685]; simvastatin [PMID 16375908]; sirolimus [PMID 34170685]; sodium arsenite [PMID 11322385, 15327774, 16014739, 16447264, 24412756, 30186748 and 2 more]; solanesol [PMID 25645596]; sphingosine 1-phosphate [PMID 34170685]; sulforaphane [PMID 34170685]; sulindac [PMID 10328874]; sunitinib [PMID 31533062]; tanespimycin [PMID 20090934, 34170685]; teriflunomide [PMID 34170685]; thiazoles [PMID 34170685]; thiopental [PMID 18218830]; trichostatin A [PMID 34170685].
HSF1 is affected by valproic acid [PMID 29154799]; volatile organic compound [PMID 32699268]; withaferin A [PMID 34170685]; wortmannin [PMID 11424089, 20090934]; zinc oxide [PMID 34170685]; zinc pyrithione [PMID 21424779]; zinc sulfate [PMID 16460681, 17244614].
HSF1 is in a complex with HMOX1; HSPA1A; MAFG; MTF1; NFE2L2; STUB1; UBC.